# PdxW regulon

Organism: Mesorhizobium loti MAFF303099
Source: RegPrecise 3
Regulator type: Transcription factor
Size: 1 genes in 1 operons
Method: comparative genomics reconstruction; positions are relative to the first gene's start codon

Regulated operons:
Operon pdxO
  Site: GATTGGTC-(16)-GATTGGTT-(8)-GACCAATG at -57 (score 11.3)
  pdxO (mll1820): Pyridoxamine 5'-phosphate oxidase-related, FMN-binding protein

Biological process: Pyridoxine/pyridoxal homeostasis
Effector: Pyridoxal-5-phosphate
Regulator family: GntR/MocR
Regulator locus tag: mlr1821
Regulog: PdxW - Rhizobiales
